Pathway: riboflavin biosynthesis
Organism: Staphylococcus aureus (strain JH9)

Class: Cofactor biosynthesis

Sub-pathway: riboflavin from 2-hydroxy-3-oxobutyl phosphate and 5-amino-6-(D-ribitylamino)uracil
Step 1 of 2: 6,7-dimethyl-8-ribityllumazine synthase, gene ribH (SaurJH9_1820), UniProt A5ITT7, EC 2.5.1.78
  (2S)-2-hydroxy-3-oxobutyl phosphate + 5-amino-6-(D-ribitylamino)uracil = 6,7-dimethyl-8-(1-D-ribityl)lumazine + phosphate + 2 H2O + H(+) [RHEA:26152]
  Evidence for the pathway: by sequence model
